A KEGG ortholog group

[Pathways]
- Bacterial secretion system (map03070)

[Modules]
- EHEC/EPEC pathogenicity signature, T3SS and effectors (M00542)
- Xanthomonas spp. pathogenicity signature, T3SS and effectors (M00660)

[Functional classification]
- KEGG Orthology (KO) > Brite Hierarchies > Protein families: signaling and cellular processes > Secretion system
- Secretion system > Type III secretion system > Type III secretion core apparatus

The ortholog described above: type III secretion protein U
KEGG ortholog K03229
Symbol: yscU, sctU, hrcU, ssaU

[Genes in model organisms]
- Pseudomonas aeruginosa PAO1: pscU

[Cross-references]
- COG: COG1377
- TC: 3.A.6.1 3.A.6.3

[References]
- Bergman T et al. The lcrB (yscN/U) gene cluster of Yersinia pseudotuberculosis is involved in Yop secretion and shows high homology to the spa gene clusters of Shigella flexneri and Salmonella typhimurium. J Bacteriol 176:2619-26 (1994) PMID:8169210
